Organism: Homo sapiens
Source: DisGeNet, disease

Members (3):
1. ADAMTS10, FBN1, LTBP2

Category: Weill-Marchesani syndrome